Organism: Shewanella frigidimarina (strain NCIMB 400)

Member: 4-hydroxybenzoate octaprenyltransferase, gene ubiA (Sfri_3396), UniProt Q07XN2, EC 2.5.1.39
  all-trans-octaprenyl diphosphate + 4-hydroxybenzoate = 4-hydroxy-3-(all-trans-octaprenyl)benzoate + diphosphate [RHEA:27782]
  Cofactors: Mg(2+)
  Location: Cell inner membrane; Multi-pass membrane protein
  Function: Catalyzes the prenylation of para-hydroxybenzoate (PHB) with an all-trans polyprenyl group. Mediates the second step in the final reaction sequence of ubiquinone-8 (UQ-8) biosynthesis, which is the condensation of the polyisoprenoid side chain with PHB, generating the first membrane-bound Q intermediate 3-octaprenyl-4-hydroxybenzoate.
  Evidence for the pathway: by sequence model
Member: Probable chorismate pyruvate-lyase, gene ubiC (Sfri_0048), UniProt Q08A04, EC 4.1.3.40
  chorismate = 4-hydroxybenzoate + pyruvate [RHEA:16505]
  Location: Cytoplasm
  Evidence for the pathway: by sequence model
Member: 3-octaprenyl-4-hydroxybenzoate carboxy-lyase, gene ubiD (Sfri_3389), UniProt Q07XN9, EC 4.1.1.98
  a 4-hydroxy-3-(all-trans-polyprenyl)benzoate + H(+) = a 2-(all-trans-polyprenyl)phenol + CO2 [RHEA:41680]
  Cofactors: prenylated FMN, Mn(2+)
  Location: Cell membrane; Peripheral membrane protein
  Evidence for the pathway: by sequence model
Member: Ubiquinone/menaquinone biosynthesis C-methyltransferase UbiE, gene ubiE (Sfri_0475), UniProt Q088H8, EC 2.1.1.163, 2.1.1.201
  a 2-demethylmenaquinol + S-adenosyl-L-methionine = a menaquinol + S-adenosyl-L-homocysteine + H(+) [RHEA:42640]
  a 2-methoxy-6-(all-trans-polyprenyl)benzene-1,4-diol + S-adenosyl-L-methionine = a 5-methoxy-2-methyl-3-(all-trans-polyprenyl)benzene-1,4-diol + S-adenosyl-L-homocysteine + H(+) [RHEA:28286]
  Function: Methyltransferase required for the conversion of demethylmenaquinol (DMKH2) to menaquinol (MKH2) and the conversion of 2-polyprenyl-6-methoxy-1,4-benzoquinol (DDMQH2) to 2-polyprenyl-3-methyl-6-methoxy-1,4-benzoquinol (DMQH2).
  Evidence for the pathway: by sequence model
Regulator: Probable protein kinase UbiB, gene ubiB (Sfri_0473), UniProt Q088I0, EC 2.7.-.-
  Location: Cell inner membrane; Multi-pass membrane protein
  Function: Is probably a protein kinase regulator of UbiI activity which is involved in aerobic coenzyme Q (ubiquinone) biosynthesis.

Pathway: ubiquinone biosynthesis (cofactor biosynthesis) in Shewanella frigidimarina (strain NCIMB 400).
